Synaptic vesicle cycle - Homo sapiens (human)
KEGG pathway hsa04721
Organism: Homo sapiens (human) (Eukaryotes > Animals > Mammals > Primates)
Class: Organismal Systems > Nervous system

Communication between neurons is mediated by the release of neurotransmitter from synaptic vesicles (SVs). At the nerve terminal, SVs cycle through repetitive episodes of exocytosis and endocytosis. SVs are filled with neurotransmitters by active transport. The loaded SVs are then docked at a specialized region of the presynaptic plasma membrane known as the active zone, where they undergo a priming reaction. Upon arrival of an action potential, Ca2+ enters through voltage-gated channels and neurotransmitter is released by exocytosis, usually in less than a millisecond. After fusion, the vesicle is retrieved by endocytosis and reloaded for another round of exocytosis.

Interactions and regulation:
- Key: -> activation, -| inhibition, => induced expression, =| repressed expression, --- binding, -+- dissociation, ..> indirect effect, -/- lost interaction, ... state change.
- CLTA group (CLTA, CLTB, CLTC, CLTCL1) --- AP2M1 group (AP2M1, AP2S1, AP2A1, AP2A2, AP2B1)
- RAB3A --- RIMS1
- STXBP1 --- STX1B group (STX1B, STX2, STX1A, STX3)
- STX1B group --- SNAP25
- VAMP2 --- STX1B group
- Calcium cation --- SYT1
- STX1B group --- VAMP2

Genes:
- ATP6V1FP2 (101927180): V-type proton ATPase subunit F-like [K02151]
- TCIRG1 (10312): T cell immune regulator 1, ATPase H+ transporting V0 subunit a3 [K02154]
- UNC13B (10497): unc-13 homolog B [K15293]
- CPLX2 (10814): complexin 2 [K15294]
- CPLX1 (10815): complexin 1 [K15294]
- STX1B (112755): syntaxin 1B [K08486]
- AP2M1 (1173): adaptor related protein complex 2 subunit mu 1 [K11826]
- AP2S1 (1175): adaptor related protein complex 2 subunit sigma 1 [K11827]
- CLTA (1211): clathrin light chain A [K04644]
- CLTB (1212): clathrin light chain B [K04645]
- CLTC (1213): clathrin heavy chain [K04646]
- ATP6V1G3 (127124): ATPase H+ transporting V1 subunit G3 [K02152]
- SLC32A1 (140679): solute carrier family 32 member 1 [K15015]
- ATP6V0E2 (155066): ATPase H+ transporting V0 subunit e2 [K02153]
- AP2A1 (160): adaptor related protein complex 2 subunit alpha 1 [K11824]
- AP2A2 (161): adaptor related protein complex 2 subunit alpha 2 [K11824]
- AP2B1 (163): adaptor related protein complex 2 subunit beta 1 [K11825]
- DNM1 (1759): dynamin 1 [K01528; EC 3.6.5.5]
- DNM2 (1785): dynamin 2 [K01528, K23484; EC 3.6.5.5, 3.6.5.5]
- STX2 (2054): syntaxin 2 [K08486]
- RIMS1 (22999): regulating synaptic membrane exocytosis 1 [K15291]
- UNC13A (23025): unc-13 homolog A [K15293]
- ATP6V0A2 (23545): ATPase H+ transporting V0 subunit a2 [K02154]
- ATP6V0D2 (245972): ATPase H+ transporting V0 subunit d2 [K02146]
- ATP6V1C2 (245973): ATPase H+ transporting V1 subunit C2 [K02148]
- SLC17A8 (246213): solute carrier family 17 member 8 [K12302]
- DNM3 (26052): dynamin 3 [K01528; EC 3.6.5.5]
- CPLX4 (339302): complexin 4 [K15295]
- UNC13C (440279): unc-13 homolog C [K15293]
- NSF (4905): N-ethylmaleimide sensitive factor, vesicle fusing ATPase [K06027; EC 3.6.4.6]
- ATP6V0A4 (50617): ATPase H+ transporting V0 subunit a4 [K02154]
- ATP6V1D (51382): ATPase H+ transporting V1 subunit D [K02149]
- ATP6V1H (51606): ATPase H+ transporting V1 subunit H [K02144]
- ATP6V1A (523): ATPase H+ transporting V1 subunit A [K02145; EC 7.1.2.2]
- ATP6V1B1 (525): ATPase H+ transporting V1 subunit B1 [K02147]
- ATP6V1B2 (526): ATPase H+ transporting V1 subunit B2 [K02147]
- ATP6V0C (527): ATPase H+ transporting V0 subunit c [K02155]
- ATP6V1C1 (528): ATPase H+ transporting V1 subunit C1 [K02148]
- ATP6V1E1 (529): ATPase H+ transporting V1 subunit E1 [K02150]
- ATP6V0B (533): ATPase H+ transporting V0 subunit b [K03661]
- ATP6V1G2 (534): ATPase H+ transporting V1 subunit G2 [K02152]
- ATP6V0A1 (535): ATPase H+ transporting V0 subunit a1 [K02154]
- SLC17A7 (57030): solute carrier family 17 member 7 [K12302]
- SLC17A6 (57084): solute carrier family 17 member 6 [K12302]
- RAB3A (5864): RAB3A, member RAS oncogene family [K07882]
- CPLX3 (594855): complexin 3 [K15295]
- SLC1A1 (6505): solute carrier family 1 member 1 [K05612]
- SLC1A2 (6506): solute carrier family 1 member 2 [K05613]
- SLC1A3 (6507): solute carrier family 1 member 3 [K05614]
- SLC1A6 (6511): solute carrier family 1 member 6 [K05617]
- SLC1A7 (6512): solute carrier family 1 member 7 [K05618]
- SLC6A1 (6529): solute carrier family 6 member 1 [K05034]
- SLC6A2 (6530): solute carrier family 6 member 2 [K05035]
- SLC6A3 (6531): solute carrier family 6 member 3 [K05036]
- SLC6A4 (6532): solute carrier family 6 member 4 [K05037]
- SLC6A7 (6534): solute carrier family 6 member 7 [K05040]
- SLC6A9 (6536): solute carrier family 6 member 9 [K05038]
- SLC6A11 (6538): solute carrier family 6 member 11 [K05044]
- SLC6A12 (6539): solute carrier family 6 member 12 [K05045]
- SLC6A13 (6540): solute carrier family 6 member 13 [K05046]
- SLC18A1 (6570): solute carrier family 18 member A1 [K08155]
- SLC18A2 (6571): solute carrier family 18 member A2 [K08155]
- SLC18A3 (6572): solute carrier family 18 member A3 [K14636]
- SNAP25 (6616): synaptosome associated protein 25 [K18211]
- STX1A (6804): syntaxin 1A [K04560]
- STX3 (6809): syntaxin 3 [K08486]
- STXBP1 (6812): syntaxin binding protein 1 [K15292]
- VAMP2 (6844): vesicle associated membrane protein 2 [K13504]
- SYT1 (6857): synaptotagmin 1 [K15290]
- CACNA1A (773): calcium voltage-gated channel subunit alpha1 A [K04344]
- CACNA1B (774): calcium voltage-gated channel subunit alpha1 B [K04849]
- CLTCL1 (8218): clathrin heavy chain like 1 [K04646]
- NAPA (8775): NSF attachment protein alpha [K15296]
- ATP6V0E1 (8992): ATPase H+ transporting V0 subunit e1 [K02153]
- ATP6V1E2 (90423): ATPase H+ transporting V1 subunit E2 [K02150]
- ATP6V0D1 (9114): ATPase H+ transporting V0 subunit d1 [K02146]
- SLC6A5 (9152): solute carrier family 6 member 5 [K05038]
- ATP6V1F (9296): ATPase H+ transporting V1 subunit F [K02151]
- ATP6V1G1 (9550): ATPase H+ transporting V1 subunit G1 [K02152]

Compounds on the reference map, across all species:
ATP; L-Glutamate; Glycine; Calcium cation; H+; 4-Aminobutanoate; Histamine; L-Noradrenaline; Serotonin; Acetylcholine; Dopamine; Leu-enkephalin

Drugs:
- Cocaine (USP); Reserpine (JP18/USP/INN); Amoxapine (JP18/USP/INN); Mazindol (JAN/USP/INN); Trimipramine (USAN/INN); Protriptyline hydrochloride (USP); Botulinum toxin type A (JAN); Amitriptyline hydrochloride (JP18/USP); Clomipramine hydrochloride (JP18/USP); Desipramine hydrochloride (JAN/USP); Doxepin hydrochloride (USP); Imipramine hydrochloride (JP18/USP); Nortriptyline hydrochloride (JP18/USP/INN); Bupropion hydrochloride (JAN/USP); Maprotiline hydrochloride (JP18/USP); Venlafaxine hydrochloride (JAN/USP); Milnacipran hydrochloride (JAN/USAN); Duloxetine hydrochloride (JAN/USP); Lofepramine hydrochloride (JAN/USAN); Methylphenidate hydrochloride (JAN/USP); Amezinium metilsulfate (JAN); Dothiepin hydrochloride (USAN); Amphetamine sulfate (USP); Dextroamphetamine sulfate (USP); Phendimetrazine tartrate (USP); Indeloxazine hydrochloride (JAN/USAN); Cocaine hydrochloride (JP18/USP); Guanethidine sulfate (USAN); Methamphetamine hydrochloride (JP18/USP); Trimipramine maleate (JAN/USP); Maprotiline (USAN); Desvenlafaxine succinate (USAN); Sibutramine hydrochloride (USP); Viloxazine hydrochloride (USAN); Reboxetine mesylate (USAN); Atomoxetine hydrochloride (JAN/USP); Tampramine fumarate (USAN); RimabotulinumtoxinB (USAN); Cidoxepin hydrochloride (USAN); Dexmethylphenidate hydrochloride (USAN); Dextroamphetamine (USAN); Diethylpropion hydrochloride (USP); Guanethidine monosulfate (USP); Hydroxyamphetamine hydrobromide (USP); Lisdexamfetamine dimesylate (USAN); Lortalamine (USAN/INN); Methylphenidate (USAN/INN); Napamezole hydrochloride (USAN); Napitane mesylate (USAN); Nisoxetine (USAN/INN); Nomifensine maleate (USAN); Oxaprotiline hydrochloride (USAN); Phenmetrazine hydrochloride (USP); Phentermine (USAN/INN); Phentermine hydrochloride (USP); Pyrovalerone hydrochloride (USAN); Radafaxine hydrochloride (USAN); Talopram hydrochloride (USAN); Tandamine hydrochloride (USAN); Tapentadol (USAN/INN); Imipraminoxide (INN); Amfepramone (INN); Amfetamine (INN); Amitriptyline (INN); Amitriptylinoxide (INN); Atomoxetine (USP/INN); Benzfetamine (INN); Benzfetamine hydrochloride; Bupropion (INN); Clomipramine (INN); Desipramine (INN); Desvenlafaxine (INN); Dexmethylphenidate (INN); Dosulepin (INN); Doxepin (INN); Duloxetine (INN); Bupropion hydrobromide (USAN); Guanethidine (INN); Imipramine (INN); Imipramine pamoate (USP); Imipraminoxide hydrochloride; Indeloxazine (INN); Lisdexamfetamine (INN); Lofepramine (INN); Metamfetamine (INN); Milnacipran (INN); Nortriptyline (INN); Phendimetrazine (INN); Phendimetrazine hydrochloride; Protriptyline (INN); Reboxetine (INN); Sibutramine (INN); Tetrabenazine (JAN/INN); Venlafaxine (INN); Viloxazine (INN); Esreboxetine (USAN/INN); Esreboxetine succinate (USAN); Incobotulinumtoxin A (JAN/USAN); Levomilnacipran (USAN/INN); Amitifadine (USAN); Amitifadine hydrochloride (USAN); Levomilnacipran hydrochloride (USAN); Bitopertin (JAN/USAN/INN); Tapentadol hydrochloride (JAN); Liafensine (USAN/INN); Valbenazine (USAN/INN); Centanafadine (USAN/INN); Centanafadine hydrochloride (USAN); Dasotraline (USAN/INN); Deutetrabenazine (USAN/INN); Dasotraline hydrochloride (USAN); DaxibotulinumtoxinA (USAN); LetibotulinumtoxinA (USAN); Valbenazine tosylate (USAN); Midomafetamine (USAN/INN); Solriamfetol (USAN); Solriamfetol hydrochloride (USAN); PrabotulinumtoxinA (USAN); Desvenlafaxine succinate anhydrous; Amphetamine aspartate monohydrate; Dextroamphetamine saccharate; Ampreloxetine (USAN/INN); Ampreloxetine hydrochloride (USAN); Toludesvenlafaxine (USAN/INN); Toludesvenlafaxine hydrochloride (USAN); Venlafaxine besylate monohydrate; Iclepertin (JAN/USAN/INN); Tenamfetamine (INN); Mesocarb (INN); Midomafetamine hydrochloride (USAN)

Related pathways:
- Endocytosis; Glutamatergic synapse; Cholinergic synapse; Serotonergic synapse; GABAergic synapse; Dopaminergic synapse

References:
- Li L and Chin LS. The molecular machinery of synaptic vesicle exocytosis. Cell Mol Life Sci 60:942-60 (2003) doi:10.1007/s00018-003-2240-7
- Nestler EJ et al. Molecular neuropharmacology: A foundation for clinical neuroscience The McGraw-Hill Companies, Inc. (2001)
- Chapman ER. How does synaptotagmin trigger neurotransmitter release? Annu Rev Biochem 77:615-41 (2008) doi:10.1146/annurev.biochem.77.062005.101135
- Benfenati F et al. Protein-protein interactions and protein modules in the control of neurotransmitter release. Philos Trans R Soc Lond B Biol Sci 354:243-57 (1999) doi:10.1098/rstb.1999.0376
- de Saint Basile G et al. Molecular mechanisms of biogenesis and exocytosis of cytotoxic granules. Nat Rev Immunol 10:568-79 (2010) doi:10.1038/nri2803
- Carr CM and Munson M. Tag team action at the synapse. EMBO Rep 8:834-8 (2007) doi:10.1038/sj.embor.7401051
- Sudhof TC. The synaptic vesicle cycle. Annu Rev Neurosci 27:509-47 (2004) doi:10.1146/annurev.neuro.26.041002.131412
- Gundelfinger ED et al. Temporal and spatial coordination of exocytosis and endocytosis. Nat Rev Mol Cell Biol 4:127-39 (2003) doi:10.1038/nrm1016
- Tang J et al. A complexin/synaptotagmin 1 switch controls fast synaptic vesicle exocytosis. Cell 126:1175-87 (2006) doi:10.1016/j.cell.2006.08.030
- Chapman ER. Synaptotagmin: a Ca(2+) sensor that triggers exocytosis? Nat Rev Mol Cell Biol 3:498-508 (2002) doi:10.1038/nrm855
- Sudhof TC. The synaptic vesicle cycle: a cascade of protein-protein interactions. Nature 375:645-53 (1995) PMID:7791897
- Rizo J and Sudhof TC. Snares and Munc18 in synaptic vesicle fusion. Nat Rev Neurosci 3:641-53 (2002) doi:10.1038/nrn898
- Malsam J et al. Membrane fusion: SNAREs and regulation. Cell Mol Life Sci 65:2814-32 (2008) doi:10.1007/s00018-008-8352-3
